CMP-legionaminate biosynthesis II

Organisms with evidence: Legionella pneumophila subsp. pneumophila str. Philadelphia 1, Campylobacter jejuni subsp. jejuni NCTC 11168 = ATCC 700819
Source: MetaCyc
The source copy stores no step order; order and directions below are inferred from shared metabolites.

Identifier: PWY-7131
Pathway class: CMP-legionaminate biosynthesis
Expected taxonomic range: Bacteria

Reactions in order:
1. UDP-N,N'-diacetylbacillosamine + H2O => 2,4-diacetamido-2,4,6-trideoxy-α-D-mannopyranose + UDP + H+ (EC 3.2.1.184; RXN-13574)
   enzyme: UDP-N,N'-diacetylbacillosamine 2-epimerase [Legionella pneumophila], encoded by neuC (lpg0753)
2. 2,4-diacetamido-2,4,6-trideoxy-α-D-mannopyranose + phosphoenolpyruvate + H2O => 5,7-diacetamido-3,5,7,9-tetradeoxy-D-glycero-D-galacto-nonulopyranosonate + phosphate (EC 2.5.1.101; RXN-12238)
   enzyme: legionaminate synthase [Campylobacter jejuni], encoded by legI (Cj1327)
   enzyme: N,N'-diacetyllegionaminate synthase [Legionella pneumophila], encoded by neuB (lpg0752)
3. CTP + 5,7-diacetamido-3,5,7,9-tetradeoxy-D-glycero-D-galacto-nonulopyranosonate => CMP-N,N'-diacetyllegionaminate + diphosphate (EC 2.7.7.82; RXN-12239)
   enzyme: CMP-legionaminic acid synthase [Legionella pneumophila], encoded by neuA (lpg0751); cofactors: Mg2+
   enzyme: CMP-legionaminate synthase [Campylobacter jejuni], encoded by legF (Cj1331)

Genes (5): neuC, legI, neuB, neuA, legF
